A compound

## Properties
- Formula: C26H41N7O18P3SR

## Reactions
- Very-long-chain acyl-CoA + Malonyl-CoA <=> this compound + CO2 + CoA (R10825, EC 2.3.1.199)
- Very-long-chain (3R)-3-hydroxyacyl-CoA + NADP+ <=> this compound + NADPH + H+ (R10826, EC 1.1.1.330)

## Pathways
- Fatty acid elongation (map00062)
- Metabolic pathways (map01100)
- Biosynthesis of secondary metabolites (map01110)

The compound described above: Very-long-chain 3-oxoacyl-CoA
KEGG compound C20877

## Comment
- Generic compound in reaction hierarchy

## Cross-references
- PubChem: 254741343
